SCYA2
Organism: Homo sapiens

Receptors in cell-cell communication lists:
CCBP2: listed by Pavlicev 2017
CCR1 (C-C chemokine receptor type 1): listed by Pavlicev 2017
CCR2 (C-C chemokine receptor type 2): listed by Pavlicev 2017
FUZ (Protein fuzzy homolog): listed by Pavlicev 2017